An enzyme

## Reaction
- ADP-D-ribose 1''-phosphate + H2O = ADP-D-ribose + phosphate

## Substrates
- ADP-D-ribose 1''-phosphate; H2O

## Products
- ADP-D-ribose; phosphate

The enzyme described above: ADP-ribose 1''-phosphate phosphatase
EC 3.1.3.84
Class: Hydrolases > Acting on ester bonds > Phosphoric-monoester hydrolases
Systematic name: ADP-D-ribose 1''-phosphate phosphohydrolase
Also called: POA1; Appr1p phosphatase; Poa1p; ADP-ribose 1''-phosphate phosphohydrolase

## Comment
- The enzyme is highly specific for ADP-D-ribose 1''-phosphate. Involved together with EC 3.1.4.37, 2',3'-cyclic-nucleotide 3'-phosphodiesterase, in the breakdown of adenosine diphosphate ribose 1'',2''-cyclic phosphate (Appr>p), a by-product of tRNA splicing.

## Orthologs
- ADP-ribose 1''-phosphate phosphatase (POA1, K15529): budding yeast POA1

## History
- EC 3.1.3.84 created 2011

## References
- Shull NP et al. A highly specific phosphatase that acts on ADP-ribose 1''-phosphate, a metabolite of tRNA splicing in Saccharomyces cerevisiae. Nucleic Acids Res 33:650-60 (2005) PMID:15684411
